cholesterol 7-desaturase
Rhea reaction RHEA:45024

Enzyme classification: EC 1.14.19.21, cholesterol 7-desaturase
Equation: cholesterol + NADPH + O2 + H(+) = 7-dehydrocholesterol + NADP(+) + 2 H2O
Left side:
- cholesterol: CHEBI:16113; formula C27H46O, charge 0; SMILES CC(C)CCC[C@@H](C)[C@H]1CC[C@H]2[C@@H]3CC=C4C[C@@H](O)CC[C@]4(C)[C@H]3CC[C@]12C
- NADPH [NADPH(4−)]: CHEBI:57783; formula C21H26N7O17P3, charge -4; SMILES NC(=O)C1=CN([C@@H]2O[C@H](COP(=O)([O-])OP(=O)([O-])OC[C@H]3O[C@@H](n4cnc5c(N)ncnc54)[C@H](OP(=O)([O-])[O-])[C@@H]3O)[C@@H](O)[C@H]2O)C=CC1
- O2 [dioxygen]: CHEBI:15379; formula O2, charge 0; SMILES O=O
- H(+) [hydron]: CHEBI:15378; formula H, charge 1; SMILES [H+]
Right side:
- 7-dehydrocholesterol [cholesta-5,7-dien-3β-ol]: CHEBI:17759; formula C27H44O, charge 0; SMILES CC(C)CCC[C@@H](C)[C@H]1CC[C@H]2C3=CC=C4C[C@@H](O)CC[C@]4(C)[C@H]3CC[C@]12C
- NADP(+) [NADP(3−)]: CHEBI:58349; formula C21H25N7O17P3, charge -3; SMILES NC(=O)c1ccc[n+]([C@@H]2O[C@H](COP(=O)([O-])OP(=O)([O-])OC[C@H]3O[C@@H](n4cnc5c(N)ncnc54)[C@H](OP(=O)([O-])[O-])[C@@H]3O)[C@@H](O)[C@H]2O)c1
- 2 x H2O [water]: CHEBI:15377; formula H2O, charge 0; SMILES O
Reaction SMILES (left to right): [H][C@@]12C/C=C3/C[C@@H](O)CC[C@]3(C)[C@@]1([H])CC[C@@]1(C)[C@@]2([H])CC[C@]1([H])[C@H](C)CCCC(C)C.NC(=O)C1=CN([C@@H]2O[C@H](COP(=O)([O-])OP(=O)([O-])OC[C@H]3O[C@@H](N4C=NC5=C4N=CN=C5N)[C@H](OP(=O)([O-])[O-])[C@@H]3O)[C@@H](O)[C@H]2O)C=CC1.O=O.[H+]>>[H][C@@]12CC[C@]([H])([C@H](C)CCCC(C)C)[C@@]1(C)CC[C@@]1([H])/C2=C\C=C2\C[C@@H](O)CC[C@@]21C.NC(=O)C1=CC=C[N+]([C@@H]2O[C@H](COP(=O)([O-])OP(=O)([O-])OC[C@H]3O[C@@H](N4C=NC5=C4N=CN=C5N)[C@H](OP(=O)([O-])[O-])[C@@H]3O)[C@@H](O)[C@H]2O)=C1.[H]O[H].[H]O[H]
Status: approved, chemically balanced.
Gene Ontology function: GO:0170056 cholesterol 7-desaturase [NAD(P)H] activity
Cross-references: MetaCyc RXN-16379; KEGG R11008

Enzymes curated in Swiss-Prot (8 proteins, 7 organisms):
- Bombyx mori (Silk moth): nvd-Bm, Cholesterol 7-desaturase nvd (Q1JUZ2; physiological direction left-to-right; experimental; PMID:21632547)
- Caenorhabditis elegans: daf-36, Cholesterol 7-desaturase (Q17938; physiological direction left-to-right; experimental; PMID:16563875, PMID:21632547, PMID:21749634)
- Ciona intestinalis (Transparent sea squirt) (Ascidia intestinalis): nvd-Ci-1, Cholesterol 7-desaturase nvd 1 (F7J186; physiological direction left-to-right; experimental; PMID:21632547); nvd-Ci-2, Cholesterol 7-desaturase nvd 2 (F7J187; physiological direction left-to-right; experimental; PMID:21632547)
- Danio rerio (Zebrafish) (Brachydanio rerio): nvd, Cholesterol 7-desaturase nvd (Q6DHJ3; physiological direction left-to-right; experimental; PMID:21632547)
- Drosophila melanogaster (Fruit fly): nvd, Cholesterol 7-desaturase nvd (Q1JUZ1; physiological direction left-to-right; experimental; PMID:21632547)
- Hemicentrotus pulcherrimus (Sea urchin) (Strongylocentrotus pulcherrimus): nvd-Hp, Cholesterol 7-desaturase nvd (F7J188; physiological direction left-to-right; experimental; PMID:21632547)
- Xenopus laevis (African clawed frog): nvd, Cholesterol 7-desaturase nvd (F7J184; physiological direction left-to-right; experimental; PMID:21632547)

Literature: PMID:24244885, PMID:21749634, PMID:21632547, PMID:23603937
